Pathway figure: Functional lncRNAs in signaling pathway
Paper: Involvement of long non-coding RNAs in the pathogenesis of rheumatoid arthritis. Min-Xi Lao, et al. Chin Med J (Engl). 2020 Apr 20;133(8):941-950. PMC7176443, Figure 3
Automatic matches of the figure's words to Homo sapiens gene names (unchecked): PNCK, NKILA, RELA, RHOA, NORAD, CDC42, MEG3, RAC1, H19

Caption: Functional lncRNAs in signaling pathway. (A) LncRNAs regulate NF-κB signaling pathways. NKILA masks the phosphorylating sites of IKKβ in IκBα-RelA complex and suppresses RelA activation. LncRNA-p21 sequesters RelA by suppressing its mRNA translation. Lethe blocks the DNA-binding activity of RelA homodimer. PACER sequesters p50 and facilitates the formation of Pol II transcriptional complex. LncRNA-Cox2 is integrated into the SWI/SNF complex and transactivates late-primary response genes regulated by NF-κB. CAMK-A, in accompany with calmodulin-dependent kinase PNCK, promotes IκBα phosphorylation and nuclear transportation of RelA. (B) LncRNAs participate in the regulation of RhoGTPases-mediating pathways. Newly-identified lncRNA LERFS forms a complex with hnRNP Q to interfere the translation of RhoA, Rac1, and Cdc42. NORAD, MEG3, shlnc-EC6, H19, and MALAT1 act as miRNA sponges to regulate the translation of the aforementioned RhoGTPases, respectively. IKK: Inhibitory-κB kinase; lncRNA: Long non-coding RNA; NEMO: NF-κB essential modulator; NF: Nuclear factor; NKILA: NF-κB interacting lncRNA; PNCK: Pregnancy upregulated non-ubiquitous calmodulin kinase.
